CDP-glycerol diphosphatase
Rhea reaction RHEA:21692

Enzyme classification: EC 3.6.1.16, CDP-glycerol diphosphatase
Equation: CDP-glycerol + H2O = sn-glycerol 3-phosphate + CMP + 2 H(+)
Participants:
- CDP-glycerol [(2R)-CDP-glycerol(2−)]: CHEBI:58311; formula C12H19N3O13P2, charge -2; SMILES Nc1ccn([C@@H]2O[C@H](COP(=O)([O-])OP(=O)([O-])OC[C@H](O)CO)[C@@H](O)[C@H]2O)c(=O)n1
- H2O [water]: CHEBI:15377; formula H2O, charge 0; SMILES O
- sn-glycerol 3-phosphate [sn-glycerol 3-phosphate(2−)]: CHEBI:57597; formula C3H7O6P, charge -2; SMILES O=P([O-])([O-])OC[C@H](O)CO
- CMP [cytidine 5'-monophosphate(2−)]: CHEBI:60377; formula C9H12N3O8P, charge -2; SMILES Nc1ccn([C@@H]2O[C@H](COP(=O)([O-])[O-])[C@@H](O)[C@H]2O)c(=O)n1
- 2 x H(+) [hydron]: CHEBI:15378; formula H, charge 1; SMILES [H+]
Reaction SMILES (left to right): NC1=NC(=O)N([C@@H]2O[C@H](COP(=O)([O-])OP(=O)([O-])OC[C@H](O)CO)[C@@H](O)[C@H]2O)C=C1.[H]O[H]>>O=P([O-])([O-])OC[C@H](O)CO.NC1=NC(=O)N([C@@H]2O[C@H](COP(=O)([O-])[O-])[C@@H](O)[C@H]2O)C=C1.[H+].[H+]
Status: approved, chemically balanced.
Gene Ontology function: GO:0047734 CDP-glycerol diphosphatase activity
Cross-references: MetaCyc CDP-GLYCEROL-PYROPHOSPHATASE-RXN; KEGG R00855

Enzymes curated in Swiss-Prot (9 proteins, 9 organisms):
- Danio rerio (Zebrafish) (Brachydanio rerio): adprm, Manganese-dependent ADP-ribose/CDP-alcohol diphosphatase (Q7T291; experimental; PMID:22848751)
- Homo sapiens (Human): ADPRM, Manganese-dependent ADP-ribose/CDP-alcohol diphosphatase (Q3LIE5; experimental; PMID:25692488)
- Rattus norvegicus (Rat): Adprm, Manganese-dependent ADP-ribose/CDP-alcohol diphosphatase (Q5M886; experimental; PMID:18352857)
- Arabidopsis thaliana (Mouse-ear cress): At4g24730, Manganese-dependent ADP-ribose/CDP-alcohol diphosphatase (Q9SB68)
- Bos taurus (Bovine): ADPRM, Manganese-dependent ADP-ribose/CDP-alcohol diphosphatase (A7YY53; by similarity)
- Mus musculus (Mouse): Adprm, Manganese-dependent ADP-ribose/CDP-alcohol diphosphatase (Q99KS6; by similarity)
- Oryza sativa subsp. japonica (Rice): Os07g0688000, Manganese-dependent ADP-ribose/CDP-alcohol diphosphatase (Q8H5F8)
- Xenopus laevis (African clawed frog): adprm, Manganese-dependent ADP-ribose/CDP-alcohol diphosphatase (Q7T0Q0; by similarity)
- Xenopus tropicalis (Western clawed frog) (Silurana tropicalis): adprm, Manganese-dependent ADP-ribose/CDP-alcohol diphosphatase (Q66JJ3; by similarity)

Literature: PMID:18352857, PMID:14329291
